Mechanisms of action and signaling pathways of SIRT1 in diabetic nephropathy
Epigenetic Regulation Associated With Sirtuin 1 in Complications of Diabetes Mellitus. Jie Wang(a), et al. Front Endocrinol (Lausanne). 2020;11:598012. PMC7848207, F2

The mechanisms of action and signaling pathways of SIRT1 in diabetic nephropathy. Diabetes mellitus (DM) can inhibit SIRT1 expression by increased expression of miR-34a-5p, miR-221, miR-9, miR-133b, miR-155-5p, and miR-199b. HIC1 can repress SIRT1 transcription in response to HG stimulation via an interaction with EZH2 and Dnmt1. Overexpression of SIRT1 can blunt CLDN1/β-catenin-Snail-mediated albuminuria in DN via the deacetylation of histones H3 and H4 with subsequent CpG methylation of Cldn1 by recruiting Dnmt1. SIRT1 activation can inhibit p66Shc expression to improve oxidative stress in DN by deacetylation of acetyl-H3. SIRT1 activation can upregulate miR-29 expression by reduction of NF-κB binding to its promotor. Overexpression of miR-29 directly targets Keap1 mRNA to decrease Keap1 expression and subsequently increase Nrf2 expression. Free Nrf2 translocates to the nucleus, where it dimerizes with members of the sMaf family and binds to ARE within regulatory regions of a wide variety of cell defense genes, including GST and NQO1. LincRNA 1700020I14Rik can interact with miR-34a-5p to inhibit cell proliferation and fibrosis in DN though the SIRT1/HIF-1α signaling pathway. LncRNA GAS5 and SOX2OT can upregulate SIRT1 expression by sponging miR-221 and miR-9, respectively. SIRT1 can inhibit TGF-β1-induced renal fibrosis and NOX4-induced oxidative stress, and stimulate PGC-1α-mediated mitochondrial biogenesis to improve DN. Finally, SIRT1 can deacetylate and activate FOXO1 to upregulate the level of autophagy, and deacetylate and inhibit p53 to inhibit apoptosis, thus improving DN. SIRT1, Sirtuin 1; DM, diabetes mellitus; miR, microRNA; HIC1, hypermethylated in cancer 1; HG, high glucose; EZH2, enhancer of zeste homolog 2; Dnmt1, DNA methyltransferase 1; CLDN1, claudin-1; DN, diabetic nephropathy; NF-κB, nuclear factor kappa B; Keap1, Kelch-like ECH-associated protein 1; Nrf2, nuclear factor erythroid 2-related factor 2; sMaf, small Maf; ARE, antioxidant response element; GST, glutathione S-transferase; NQO1, nicotinamide adenine dinucleotide phosphate (NADPH) quinone dehydrogenase 1; LincRNA, long intergenic non-coding RNA; HIF-1α, hypoxia-inducible factor-1α; LncRNA GAS5, long non-coding RNA growth arrest special 5; SOX2OT, SOX2-overlapping transcript; TGF-β1, transforming growth factor-beta 1; NOX4, NADPH oxidase 4; PGC-1α, peroxisome proliferator-activated receptor gamma coactivator-1 alpha FOXO1, forkhead box O 1; p53, tumor protein 53.

Candidate Homo sapiens genes, from OCR of the figure and alias matching: GAS5, SOX2-OT, KEAP1, NOX4, CTNNB1, SIRT1, FOXO1, CLDN1, HIC1, DNMT1, EZH2
